Pathway figure: A worm of one’s own: how helminths modulate host adipose tissue function and metabolism
Paper: A worm of one’s own: how helminths modulate host adipose tissue function and metabolism. Bruno Guigas, et al. Trends Parasitol. ;31(9):435-441. PMC4567404, F1
Automatic matches of the figure's words to Homo sapiens gene names (unchecked): CD4, EOS, IL33

Caption: In lean adipose tissue (left), immunologic elements associated with a type 2 immune response dominate. These include group 2 innate lymphoid cells (ILC2), regulatory T cells (Treg), eosinophils (Eos), and alternatively activated macrophages (AAM). IL-33, helminth infection, and possibly exposure to cold can each promote these adipose tissue type 2 associated immune cells. In mice and humans, obesity is associated with decreases in each of the type 2 immune cells while promoting type 1 immune cells associated with classical inflammatory responses (right), including neutrophils (PMN), CD8 T cells, CD4 type 1 helper (Th1) T cells, and pro-inflammatory M1 macrophages. We speculate that type 1-associated bacterial and viral infections, which promote systemic insulin resistance, may also promote this pathway in white adipose tissue. Similarly, natural age-related alterations in the immune system, including accumulation of virus-reactive CD8 T cells, may also contribute to this pathway.
